Category: Colorectal cancers
Organism: Homo sapiens
Source: UniProt tissue, tissue

Members (3):
SEPTIN4, SRPX2, ZNF146